Organism: Escherichia coli K-12 MG1655
General function: transmembrane transport
Specific function: May be a membrane transporter required for proton motive force (PMF)-dependent drug efflux. Required, with YghB, for the proper export of certain periplasmic amidases and, possibly, other Tat substrates. May play a role in determining membrane lipid composition.

## Gene Ontology
Function: FtsZ-dependent cytokinesis; integral component of membrane; plasma membrane; transmembrane transport; transmembrane transporter activity

Protein: Inner membrane protein YqjA (yqjA, b3095, UniProt P0AA63)